Ortholog: Prasinovirus endonuclease VII
KEGG ortholog K27550

[Functional classification]
- KEGG Orthology (KO) > Not Included in Pathway or Brite > Unclassified: genetic information processing > Viral proteins
